Protein complexes predicted from mass spectrometry experiments, hu.MAP 3.0, confidence level 1 of 6 (1 is the highest)
Organism: Homo sapiens

Complex 01400.1: TRHDE, ICOS
Complex 01401.1: KCNIP4, KCNIP3
Complex 01402.1: NME5, DYDC2
Complex 01403.1: HLA-F, ST6GALNAC3
Complex 01404.1: NUDT14, HSPA14
Complex 01405.1: ENTPD5, H6PD
Complex 01406.1: DHH, PGC, RPIA, MUC6
Complex 01407.1: AHI1, DOCK5, ZHX2
Complex 01408.1: FABP6, SYNPO2
Complex 01409.1: RPS27, RPS27L, MROH1
Complex 01410.1: DDX4, VPS45
Complex 01411.1: PTPN6, FAM47A, LAIR1
Complex 01412.1: PRCC, CWC15
Complex 01413.1: ATP6V1G2, ATP6V1B1, ATP6V1B2, ATP6V1C1, ATP6V1E1, ATP6V1C2, NCOA7, ATP6V1E2, TBC1D24, DMXL1, WDR7, ATP6V1D
Complex 01414.1: OXT, AVP, VHL, KIRREL2
Complex 01415.1: ZNF821, MBD3L2, PROX1
Complex 01416.1: SPDEF, PRDM16
Complex 01417.1: PRAMEF12, PRAMEF8
Complex 01418.1: TYK2, METTL13
Complex 01419.1: CCDC126, MFF
Complex 01420.1: CDC123, AP5B1
Complex 01421.1: PPP5C, RAB41, FSCN3
Complex 01422.1: PRRT4, PITPNM1, VAPB, OSBP, DOP1A, TTC39B, SLC22A15, ACBD4, USP33, OSBP2, OSBPL9, OSBPL11, PITPNM2, VAPA, USP20
Complex 01423.1: CACTIN, STEEP1
Complex 01424.1: DENND5A, DENND5B
Complex 01425.1: MMP14, ALG2
Complex 01426.1: FCER1A, KDM8
Complex 01427.1: FOXD4, FOXD4L1
Complex 01428.1: SNAPC5, CDC42BPA, LURAP1L
Complex 01429.1: ZNF45, ZNF169
Complex 01430.1: SDC2, GPR50, USF3
Complex 01431.1: UPK3BL2, TYW1B, TEX264
Complex 01432.1: TMEM169, FICD
Complex 01433.1: EDDM3A, MCFD2, ADI1
Complex 01434.1: GGCT, TREX2
Complex 01435.1: ZYX, CCAR1
Complex 01436.1: RNASEL, ANKDD1A, ANKRD52, ASB13, HIF1AN
Complex 01437.1: POR, RDH10, LRRC59, SRPRB
Complex 01438.1: ALS2CL, ALS2
Complex 01439.1: BBS9, BBS7, BBS5, BBS1, TTC8, BBS4, BBS2, LZTFL1
